Candidate Homo sapiens genes, from OCR of the figure and alias matching: PPAT, PFAS, AIR, ATIC, ADSL

Caption: Reconstruction of purine biosynthetic pathway in C. thermocellum DSM1313. Dotted lines indicate multistep catalysis. Putative genes involved in each step are present in gene abbreviations with locus numbers. Carbons from C1 metabolism are labeled in red. ADSL, adenylosuccinate lyase; AIRC, 5-aminoimidizole ribonucleotide carboxylase; AIRS, 5-aminoimidizole ribonucleotide synthetase; ATIC, phosphoribosylaminoimidazolecarboxamide formyltransferase/IMP cyclohydrolase; GARS, glycinamide ribonucleotide synthetase; GARTFase, phosphoribosylglycinamide formyltransferase; IGPS, imidazole glycerol phosphate synthase; IMP, inosinate mononucleotide phosphate; PFAS, phosphoribosylformylglycinamidine synthase; PPAT, phosphoribosyl pyrophosphate amidotransferase; PRPS1, phosphoribosyl pyrophosphate synthetase 1.
Paper: CO2-fixing one-carbon metabolism in a cellulose-degrading bacterium Clostridium thermocellum. Wei Xiong, et al. Proc Natl Acad Sci U S A. 2016 Nov 15;113(46):13180-13185. PMC5135332, F6
Pathway figure: Reconstruction of purine biosynthetic pathway in C
